Fcho2 (MGI:MGI:3505790)
GO-CAM causal activity model. Organism: Mus musculus.

Other statements:
- Fcho2 (located in clathrin-coated pit) [sequence orthology: GO_REF:0000008]